# HNRNPH1 mutation
KEGG variant 3187v1, Homo sapiens
Type: Loss of function
Gene: HNRNPH1  heterogeneous nuclear ribonucleoprotein H isoform a

## Variations
- mutations; OmimVar: 601035

## Networks
- Spliceosome (nt06547)

## Diseases
- Neurodevelopmental disorder with craniofacial dysmorphism and skeletal defects (H03017)

## References
- Reichert SC et al. HNRNPH1-related syndromic intellectual disability: Seven additional cases suggestive of a distinct syndromic neurodevelopmental syndrome. Clin Genet 98:91-98 (2020) doi:10.1111/cge.13765
